# Chitobiosyldiphosphodolichol beta-mannosyltransferase (gene ALG1, UniProt Q9BT22, HMDBP02363, locus 16p13.3); also called Asparagine-linked glycosylation protein 1 homolog, Beta-1,4-mannosyltransferase, GDP-Man:GlcNAc2-PP-dolichol mannosyltransferase, GDP-mannose-dolichol diphosphochitobiose mannosyltransferase, MT-1, Mannosyltransferase-1, hMat-1

Organism: Homo sapiens
Type: enzyme
EC: 2.4.1.142
Location: Endoplasmic reticulum membrane; Single-pass type II membrane protein (Probable)
General function: Involved in biosynthetic process
Specific function: Participates in the formation of the lipid-linked precursor oligosaccharide for N-glycosylation. Involved in assembling the dolichol-pyrophosphate-GlcNAc(2)-Man(5) intermediate on the cytoplasmic surface of the ER.
Domains: Glycos_transf_1 (PF00534)

## Reactions
Guanosine diphosphate mannose + (N-Acetylglucosaminyl)2-diphosphodolichol = Guanosine diphosphate + beta-1,4-D-mannosylchitobiosyldiphosphodolichol (experimental data)
GDP-D-mannose + N,N'-Chitobiosyldiphosphodolichol = GDP+ (experimental data; R05972)

## Associated metabolites
N,N'-Diacetylchitobiosyldiphosphodolichol; Guanosine diphosphate mannose; Guanosine diphosphate; Beta-1,4-D-Mannosylchitobiosyldiphosphodolichol; (N-Acetylglucosaminyl)2-diphosphodolichol

## Pathways
N-Glycan biosynthesis (map00510); protein glycosylation

## Gene Ontology
Biological process: lipopolysaccharide biosynthetic process; dolichol-linked oligosaccharide biosynthetic process; post-translational protein modification; protein N-linked glycosylation via asparagine
Cellular component: integral to membrane; endoplasmic reticulum membrane
Molecular function: mannosyltransferase activity; chitobiosyldiphosphodolichol beta-mannosyltransferase activity
Process: biosynthetic process; metabolic process

## References
PMID 15489334, PMID 18691976, PMID 12975309, PMID 16303743, PMID 10704531, PMID 14973778, PMID 14973782, PMID 14709599